(11Z)-octadecenoyl-CoA + malonyl-CoA + H(+) = 3-oxo-(13Z)-eicosenoyl-CoA + CO2 + CoA
Rhea reaction RHEA:39679

Left side:
- (11Z)-octadecenoyl-CoA [(11Z)-octadecenoyl-CoA(4−)]: CHEBI:75121; formula C39H64N7O17P3S, charge -4; SMILES CCCCCC/C=C\CCCCCCCCCC(=O)SCCNC(=O)CCNC(=O)[C@H](O)C(C)(C)COP(=O)([O-])OP(=O)([O-])OC[C@H]1O[C@@H](n2cnc3c(N)ncnc32)[C@H](O)[C@@H]1OP(=O)([O-])[O-]
- malonyl-CoA [malonyl-CoA(5−)]: CHEBI:57384; formula C24H33N7O19P3S, charge -5; SMILES CC(C)(COP(=O)([O-])OP(=O)([O-])OC[C@H]1O[C@@H](n2cnc3c(N)ncnc32)[C@H](O)[C@@H]1OP(=O)([O-])[O-])[C@@H](O)C(=O)NCCC(=O)NCCSC(=O)CC(=O)[O-]
- H(+) [hydron]: CHEBI:15378; formula H, charge 1; SMILES [H+]
Right side:
- 3-oxo-(13Z)-eicosenoyl-CoA [(13Z)-3-oxoicosenoyl-CoA(4−)]: CHEBI:76559; formula C41H66N7O18P3S, charge -4; SMILES CCCCCC/C=C\CCCCCCCCCC(=O)CC(=O)SCCNC(=O)CCNC(=O)[C@H](O)C(C)(C)COP(=O)([O-])OP(=O)([O-])OC[C@H]1O[C@@H](n2cnc3c(N)ncnc32)[C@H](O)[C@@H]1OP(=O)([O-])[O-]
- CO2 [carbon dioxide]: CHEBI:16526; formula CO2, charge 0; SMILES O=C=O
- CoA [coenzyme A(4−)]: CHEBI:57287; formula C21H32N7O16P3S, charge -4; SMILES CC(C)(COP(=O)([O-])OP(=O)([O-])OC[C@H]1O[C@@H](n2cnc3c(N)ncnc32)[C@H](O)[C@@H]1OP(=O)([O-])[O-])[C@@H](O)C(=O)NCCC(=O)NCCS
Reaction SMILES (left to right): CCCCCC/C=C\CCCCCCCCCC(=O)SCCNC(=O)CCNC(=O)[C@H](O)C(C)(C)COP(=O)([O-])OP(=O)([O-])OC[C@H]1O[C@@H](N2C=NC3=C2N=CN=C3N)[C@H](O)[C@@H]1OP(=O)([O-])[O-].CC(C)(COP(=O)([O-])OP(=O)([O-])OC[C@H]1O[C@@H](N2C=NC3=C2N=CN=C3N)[C@H](O)[C@@H]1OP(=O)([O-])[O-])[C@@H](O)C(=O)NCCC(=O)NCCSC(=O)CC(=O)[O-].[H+]>>CCCCCC/C=C\CCCCCCCCCC(=O)CC(=O)SCCNC(=O)CCNC(=O)[C@H](O)C(C)(C)COP(=O)([O-])OP(=O)([O-])OC[C@H]1O[C@@H](N2C=NC3=C2N=CN=C3N)[C@H](O)[C@@H]1OP(=O)([O-])[O-].O=C=O.CC(C)(COP(=O)([O-])OP(=O)([O-])OC[C@H]1O[C@@H](N2C=NC3=C2N=CN=C3N)[C@H](O)[C@@H]1OP(=O)([O-])[O-])[C@@H](O)C(=O)NCCC(=O)NCCS
Status: approved, chemically balanced.
Specific form of: a long-chain fatty acyl-CoA + malonyl-CoA + H(+) = a long-chain 3-oxo-fatty acyl-CoA + CO2 + CoA (RHEA:87635)

Enzymes curated in Swiss-Prot (9 proteins, 9 organisms):
- Homo sapiens (Human): ELOVL5, Very long chain fatty acid elongase 5 (Q9NYP7; physiological direction left-to-right; experimental; PMID:10970790)
- Bos taurus (Bovine): ELOVL5, Very long chain fatty acid elongase 5 (Q2KJD9; physiological direction left-to-right; by similarity)
- Macaca fascicularis (Crab-eating macaque) (Cynomolgus monkey): ELOVL5, Very long chain fatty acid elongase 5 (Q4R516; physiological direction left-to-right; by similarity)
- Mus musculus (Mouse): Elovl5, Very long chain fatty acid elongase 5 (Q8BHI7; physiological direction left-to-right; by similarity)
- Pongo abelii (Sumatran orangutan) (Pongo pygmaeus abelii): ELOVL5, Very long chain fatty acid elongase 5 (Q5RFL5; physiological direction left-to-right; by similarity)
- Rattus norvegicus (Rat): Elovl5, Very long chain fatty acid elongase 5 (Q920L7; physiological direction left-to-right; by similarity)
- Tachysurus fulvidraco (Yellow catfish) (Pimelodus fulvidraco): ELOVL5, Very long chain fatty acid elongase 5 (A0A0C5PHQ7; physiological direction left-to-right; by similarity)
- Xenopus laevis (African clawed frog): elovl5, Very long chain fatty acid elongase 5 (Q32NI8; physiological direction left-to-right; by similarity)
- Xenopus tropicalis (Western clawed frog) (Silurana tropicalis): elovl5, Very long chain fatty acid elongase 5 (Q5M8U1; physiological direction left-to-right; by similarity)

Literature: PMID:23077002
